ZNF224: pathway-derived functional interactions
Reactome functional interaction network. Organism: Homo sapiens.

- ZNF224 is acted on by [expression control] SIX5.